Ortholog: F-box protein 47
KEGG ortholog K10321
Symbol: FBXO47

Functional classification:
  KEGG Orthology (KO) > Brite Hierarchies > Protein families: genetic information processing > Ubiquitin system
  Ubiquitin system > Ubiquitin ligases (E3) > Multi subunit type E3 > SCF complex > Target recognizing subunit (F-box)

Genes in model organisms:
  Homo sapiens (human): FBXO47
  Mus musculus (house mouse): Fbxo47
  Caenorhabditis elegans (nematode): F54D5.9
  Rattus norvegicus (rat): Fbxo47

References:
  Simon-Kayser B et al. Molecular cloning and characterization of FBXO47, a novel gene containing an F-box domain, located in the 17q12 band deleted in papillary renal cell carcinoma. Genes Chromosomes Cancer 43:83-94 (2005) doi:10.1002/gcc.20170
